Organism: Homo sapiens
Category: Signaling

Proteins
TNFAIP3-interacting protein 2 (TNIP2, Q8NFZ5); 5'-nucleotidase (NT5E, P21589)

Compounds and other labels in the diagram
1-Methylhistidine

Pathway: A20 mechanism pathway (PW012863)